Carbon fixation in photosynthetic organisms in Saccharomyces cerevisiae S288C
Subsystem of Dikicioglu2018 - Genome-scale metabolic model of Saccharomyces cerevisiae including comprehensive iron metabolism network (BioModels MODEL1709260000), a genome-scale metabolic model of Saccharomyces cerevisiae S288C. It holds 15 reactions and 13 genes.
The model assigns no subsystems; reactions are grouped by the KEGG pathway of their KEGG reaction, so a group may be only a fragment of its pathway.

- 2-oxoglutarate + L-aspartate ⇌ L-glutamate + oxaloacetate in the cytoplasm. aspartate transaminase, encoded by AAT2. PMID 1859361.
- (S)-malate + NAD ⇌ H+ + NADH + oxaloacetate in the cytoplasm. malate dehydrogenase, cytoplasmic, encoded by MDH2. PMID 11914276.
- ATP + oxaloacetate → ADP + CO2 + phosphoenolpyruvate in the cytoplasm. phosphoenolpyruvate carboxykinase, encoded by PCK1.
- 2-oxoglutarate + L-aspartate ⇌ L-glutamate + oxaloacetate in the peroxisome. aspartate transaminase, encoded by AAT2. PMID 9288922.
- (S)-malate + NAD ⇌ H+ + NADH + oxaloacetate in the peroxisome. malate dehydrogenase, peroxisomal, encoded by MDH3. PMID 9175438.
- D-fructose 1,6-bisphosphate + H2O → D-fructose 6-phosphate + phosphate in the cytoplasm. fructose-bisphosphatase, encoded by FBP1.
- (S)-malate + NAD ⇌ H+ + NADH + oxaloacetate in the mitochondrion. malate dehydrogenase, encoded by MDH1. PMID 9175438.
- L-glutamate + oxaloacetate → 2-oxoglutarate + L-aspartate in the mitochondrion. aspartate transaminase, encoded by AAT1. PMID 1482685.
- 2-oxoglutarate + L-alanine ⇌ L-glutamate + pyruvate in the mitochondrion. L-alanine transaminase, encoded by ALT1.
- (S)-malate + NAD → CO2 + NADH + pyruvate in the mitochondrion. malic enzyme (NAD), encoded by MAE1. PMID 9603875, 15491864, 22851014.
- (S)-malate + NADP(+) → CO2 + NADPH + pyruvate in the mitochondrion. malic enzyme (NADP), encoded by MAE1. PMID 9603875, 15491864, 22851014.
- 1,3-bisphospho-D-glycerate + ADP ⇌ 3-phosphoglycerate + ATP in the cytoplasm. phosphoglycerate kinase, encoded by PGK1. PMID 6347186.
- D-ribulose 5-phosphate ⇌ D-xylulose 5-phosphate in the cytoplasm. ribulose 5-phosphate 3-epimerase, encoded by RPE1. PMID 9032985.
- sedoheptulose 1,7-bisphosphate ⇌ D-erythrose 4-phosphate + dihydroxyacetone phosphate in the cytoplasm. sedoheptulose 1,7-bisphosphate D-glyceraldehyde-3-phosphate-lyase, encoded by FBA1.
- sedoheptulose 1,7-bisphosphate → sedoheptulose 7-phosphate + phosphate in the cytoplasm. sedoheptulose bisphosphatase, encoded by SHB17. PMID 21663798, 22672422.